Pentalenene (cpd01266) in ModelSEED biochemistry

formula C15H24, charge 0, mass 204.0; SMILES CC1=C[C@@H]2CC(C)(C)C[C@@]23[C@H](C)CC[C@@H]13; InChIKey YGIVIHRLDOVJLL-GUIRCDHDSA-N

Synonyms: (+)-pentalenene; (1R,3aS,5aS,8aR)-1,2,3,3a,5a,6,7,8-octahydro-1,4,7,7-tetramethylcyclopenta[c]pentalene; (1R,3aS,5aS,8aR)-1,4,7,7-tetramethyl-1,2,3,3a,5a,6,7,8-octahydrocyclopenta[c]pentalene; (1alpha,3a alpha,5a beta,8aR*)-1,2,3,3a,5a,6,7,8-octahydro-1,4,7,7-tetramethylcyclopenta(c)pentalene; cyclopenta[c]pentalene

KEGG C01841; MetaCyc CPD-1763; ChEBI 17251

Formed in:
- Farnesyldiphosphate <=> PPi + Pentalenene (rxn01656, EC 4.2.3.7)
Consumed in:
- NADPH + O2 + H+ + Pentalenene => H2O + NADP + Pentalen-13-ol (rxn16653, EC 1.14.13.133)
- 2 NADPH + 2 O2 + 2 H+ + Pentalenene => 3 H2O + 2 NADP + Pentalen-13-al (rxn16655, EC 1.14.13.133)
- O2 + 2 H+ + Pentalenene + 2 Reduced-ferredoxins <=> H2O + Pentalen-13-ol + 2 Oxidized-ferredoxins (rxn42678)
- 2 O2 + 4 H+ + Pentalenene + 4 Reduced-ferredoxins <=> 3 H2O + Pentalen-13-al + 4 Oxidized-ferredoxins (rxn48160, EC 1.14.15.32)
- 2 O2 + 4 H+ + Pentalenene + 4 reduced [2Fe-2S]-[ferredoxin] <=> 3 H2O + Pentalen-13-al + 4 oxidized [2Fe-2S]-[ferredoxin] (rxn50018)
- O2 + 2 H+ + Pentalenene + 2 reduced [2Fe-2S]-[ferredoxin] <=> H2O + Pentalen-13-ol + 2 oxidized [2Fe-2S]-[ferredoxin] (rxn50019)